# RBM41
Organism: Homo sapiens
Identifier: Q96IZ5
Protein name: RNA-binding protein 41

Regulation collected from pathway and interaction resources:
- Binding partners, no direction known: CCDC85B [HPRD, SPIKE; PMID 16189514]; HNRNPC [HPRD, IntAct, SPIKE; PMID 16189514, 21516116, 25416956, 17145710]; HNRNPK [HPRD, SPIKE; PMID 16189514, 17145710]; RALYL [HPRD, IntAct, SPIKE; PMID 16189514, 25416956]; RINT1 [HuRI, IntAct; PMID 25416956, 32296183]; TRAF2 [HuRI, IntAct; PMID 25416956, 32296183]

Intercellular roles and location: intracellular, transmembrane, transmembrane predicted